Pathway: heme O biosynthesis
Organism: Polynucleobacter asymbioticus (strain DSM 18221 / CIP 109841 / QLW-P1DMWA-1) (Polynucleobacter necessarius subsp. asymbioticus)

Class: Porphyrin-containing compound metabolism

Sub-pathway: heme O from protoheme
Step 1 of 1: Protoheme IX farnesyltransferase, gene ctaB (Pnuc_1931), UniProt A4T079, EC 2.5.1.141
  heme b + (2E,6E)-farnesyl diphosphate + H2O = Fe(II)-heme o + diphosphate [RHEA:28070]
  Location: Cell membrane; Multi-pass membrane protein
  Evidence for the pathway: by sequence model
